NLRP3 inflammasome activity, increased
Key event 1895, AOP-Wiki

Level of organisation: Molecular
Component: process NLRP3 inflammasome complex assembly (GO:0044546), object NLRP3 inflammasome complex (GO:0072559), action increased
Upstream events: Prolonged TLR9 activation; Diminished protective oxidative stress response
Downstream events: Hyperinflammation

Part of:
- Dysregulated prolonged Toll Like Receptor 9 (TLR9) activation leading to Multi Organ Failure involving Acute Respiratory Distress Syndrome (ARDS) (AOP 377, as key event)
- SARS-CoV-2 infection leading to hyperinflammation (AOP 406, as key event)
- SARS-CoV-2 infection leading to pyroptosis (AOP 407, as key event)

How it works:
The NLRP3 inflammasome is a critical component of the innate immune system that mediates Caspase 1 (CASP1) activation. The NLRP3 inflammasome is a multimolecular complex composed of the sensor molecule NLRP3, the adaptor protein PYCARD (commonly called ASC), and pro-caspase 1 (Yang et al, 2019b). In activated inflammasome pro-caspase 1 is cleaved into active CASP1 which subsequently cleaves and thus activates highly pro-inflammatory cytokines interleukin-1B (IL1B) and IL18 leading to increased inflammation (Kelley et al, 2019). NLRP3 inflammasome activation can also induce pyroptosis, an inflammatory form of a cell death (Bergsbaken et al, 2009). Inflammasome activation is associated with COVID-19 disease severity and poor clinical outcome (Rodrigues et al, 2021). NLRP3 inflammasomes can assemble in many cell types, including macrophages, dendritic cells, neutrophils, B cells and T cells, epithelial cells, adipocytes, fibroblasts, astrocytes, cardiomyocytes, hepatocytes, etc (Enni et al, 2020; Ershaid et al, 2019; Wree et al, 2014; Wu et al, 2020; Yang et al, 2019a; Zheng et al, 2020).

How it is measured or detected:
In activated inflammasome pro-caspase 1 is cleaved into active CASP1 which then cleaves and thus activates IL1B and IL18. A common method of detection of activated inflammasome is the measurement of secreted IL1B and/or IL18 levels with the enzyme-linked immunosorbent assay (ELISA) using specific antibodies (Martinez et al, 2015; Piancone et al, 2018; Shi et al, 2018; Sun et al, 2017; Yaron et al, 2015). Formation of ASC oligomers reflects inflammasome activation thus ASC oligomers are often used to assess NLRP3 activation. Various methods of ASC oligomer or ASC specks detection is described in a thorough review from Zito and co-authors with references to the studies where the discussed methods are used (Zito et al., 2020). For measuring CASP1 activity as a result of inflammasome assembly and activation, Caspase 1 Fluorescein (FLICA) Assay can be used (Guo et al, 2018; Yaron et al., 2015). FLICA allows active CASP1 enzyme fluorescent labelling that can be analyzed using fluorescence microscopy, fluorescence plate reader or flow cytometry. Furthermore, co-immunoprecipitation assays can be used for specific protein interaction detection (e.g. NLRP3 and ASC/PYCARD) as a result of NLRP3 inflammasome assembly (Zito et al., 2020).

Taxonomic applicability:
Most of the studies on NLRP3 inflammasome activation are derived from mouse and human tissue experiments. The NLRP3 inflammasome activation and downstream inflammatory response is comprehensively documented in and thus applicable for Homo sapiens (Zito et al, 2020).

References:
Farag NS, Breitinger U, Breitinger HG, El Azizi MA (2020) Viroporins and inflammasomes: A key to understand virus-induced inflammation. Int J Biochem Cell Biol 122: 105738
Guo C, Fu R, Wang S, Huang Y, Li X, Zhou M, Zhao J, Yang N (2018) NLRP3 inflammasome activation contributes to the pathogenesis of rheumatoid arthritis. Clin Exp Immunol 194: 231-243
Martinez GJ, Robertson S, Barraclough J, Xia Q, Mallat Z, Bursill C, Celermajer DS, Patel S (2015) Colchicine Acutely Suppresses Local Cardiac Production of Inflammatory Cytokines in Patients With an Acute Coronary Syndrome. J Am Heart Assoc 4: e002128
Piancone F, Saresella M, Marventano I, La Rosa F, Santangelo MA, Caputo D, Mendozzi L, Rovaris M, Clerici M (2018) Monosodium Urate Crystals Activate the Inflammasome in Primary Progressive Multiple Sclerosis. Front Immunol 9: 983
Shah A (2020) Novel Coronavirus-Induced NLRP3 Inflammasome Activation: A Potential Drug Target in the Treatment of COVID-19. Front Immunol 11: 1021
Shi J, Zhao W, Ying H, Zhang Y, Du J, Chen S, Li J, Shen B (2018) Estradiol inhibits NLRP3 inflammasome in fibroblast-like synoviocytes activated by lipopolysaccharide and adenosine triphosphate. Int J Rheum Dis 21: 2002-2010
Sun X, Hao H, Han Q, Song X, Liu J, Dong L, Han W, Mu Y (2017) Human umbilical cord-derived mesenchymal stem cells ameliorate insulin resistance by suppressing NLRP3 inflammasome-mediated inflammation in type 2 diabetes rats. Stem Cell Res Ther 8: 241
Xu H, Chitre SA, Akinyemi IA, Loeb JC, Lednicky JA, McIntosh MT, Bhaduri-McIntosh S (2020) SARS-CoV-2 viroporin triggers the NLRP3 inflammatory pathway. bioRxiv: 2020.2010.2027.357731
Yaron JR, Gangaraju S, Rao MY, Kong X, Zhang L, Su F, Tian Y, Glenn HL, Meldrum DR (2015) K(+) regulates Ca(2+) to drive inflammasome signaling: dynamic visualization of ion flux in live cells. Cell Death Dis 6: e1954
Zito G, Buscetta M, Cimino M, Dino P, Bucchieri F, Cipollina C (2020) Cellular Models and Assays to Study NLRP3 Inflammasome Biology. Int J Mol Sci 21